Biotransformation rule bt0041: 1-Amino-2-hydroxy-3-unsubstituted benzenoid -> distal extradiol ring cleavage (EAWAG-BBD)

Aerobic Likelihood: Likely
EAWAG-BBD Reaction(s):
- 2-Aminophenol (Nc1ccccc1O) + O2 => 2-Aminomuconate semialdehyde (N\C(=C\C=C/C=O)C([O-])=O) + H+; catalysed by 2-aminophenol 1,6-dioxygenase (EC 1.13.11.-); reference: Lendenmann U, Spain JC. J Bacteriol (1996) 178(21): 6227-32.
- 3-Hydroxyanthranilate (Nc1c(O)cccc1C([O-])=O) + O2 => 2-Amino-3-carboxymuconate-6-semialdehyde (N\C(C([O-])=O)=C(\C=C/C=O)/C([O-])=O) + H+; catalysed by 3-hydroxyanthranilate 3,4-dioxygenase (EC 1.13.11.6); reference: Pandey G, Paul D, Jain RK. FEMS Microbiol Lett (2003) 229(2): 231-6.
Comments:
This rule is part of the upper extradiol ring cleavage super rule.
Similarities:
bt0008: vic-Dihydroxybenzenoid --> extradiol ring cleavage
bt0254: vic-Dihydroxyaromatic --> intradiol ring cleavage
bt0297: Hydroquinone derivative --> cis,cis-4-Ketomuconic semialdehyde derivative